MNXR200821: reaction in the MetaNetX namespace

Reaction: acetyl-CoA + AH2 + 3 malonyl-CoA = orsellinaldehyde + 3 CO2 + A + 4 CoA + H2O
Not balanced or not checked.
Compounds:
- acetyl-CoA (MNXM1104266; chebi:57288), C23H34N7O17P3S, charge -4, SMILES CC(=O)SCCNC(=O)CCNC(=O)[C@H](O)C(C)(C)COP(=O)([O-])OP(=O)([O-])OC[C@H]1O[C@@H](N2C=NC3=C2N=CN=C3N)[C@H](O)[C@@H]1OP(=O)([O-])[O-]
- AH2 (MNXM1105763; chebi:17499), H4*, charge 0, SMILES [H][*]([H])([H])[H]
- malonyl-CoA (MNXM1106093; chebi:57384), C24H33N7O19P3S, charge -5, SMILES CC(C)(COP(=O)([O-])OP(=O)([O-])OC[C@H]1O[C@@H](N2C=NC3=C2N=CN=C3N)[C@H](O)[C@@H]1OP(=O)([O-])[O-])[C@@H](O)C(=O)NCCC(=O)NCCSC(=O)CC(=O)[O-]
- orsellinaldehyde (MNXM1119276; chebi:155863), C8H8O3, charge 0, SMILES CC1=C(C=O)C(O)=CC(O)=C1
- CO2 (MNXM13; chebi:16526), CO2, charge 0, SMILES O=C=O
- A (MNXM35; chebi:13193), H4*, charge 0, SMILES [H][*]([H])([H])[H]
- CoA (MNXM727276; chebi:57287), C21H32N7O16P3S, charge -4, SMILES CC(C)(COP(=O)([O-])OP(=O)([O-])OC[C@H]1O[C@@H](N2C=NC3=C2N=CN=C3N)[C@H](O)[C@@H]1OP(=O)([O-])[O-])[C@@H](O)C(=O)NCCC(=O)NCCS
- H2O (WATER; mnx:WATER), H2O, charge 0, SMILES [H]O[H]

The same reaction in each source database:
- Rhea 64520: 3 malonyl-CoA + acetyl-CoA + AH2 + 3 H(+) = orsellinaldehyde + A + 3 CO2 + 4 CoA + H2O
